An enzyme

Reaction
  D-ribose 5-phosphate = D-ribulose 5-phosphate

Reactions in KEGG
  D-Allose 6-phosphate <=> D-Allulose 6-phosphate (R09030)
  D-Ribose 5-phosphate <=> D-Ribulose 5-phosphate (R01056)

Substrates
  D-ribose 5-phosphate

Products
  D-ribulose 5-phosphate

Pathways
  Pentose phosphate pathway (map00030)
  Fructose and mannose metabolism (map00051)
  Carbon fixation in photosynthetic organisms (map00710)
  Metabolic pathways (map01100)
  Biosynthesis of secondary metabolites (map01110)
  Microbial metabolism in diverse environments (map01120)

This enzyme is ribose-5-phosphate isomerase.
EC 5.3.1.6
Class: Isomerases > Intramolecular oxidoreductases > Interconverting aldoses and ketoses, and related compounds
Systematic name: D-ribose-5-phosphate aldose-ketose-isomerase
Also called: phosphopentosisomerase; phosphoriboisomerase; ribose phosphate isomerase; 5-phosphoribose isomerase; D-ribose 5-phosphate isomerase; D-ribose-5-phosphate ketol-isomerase

Comment
  Also acts on D-ribose 5-diphosphate and D-ribose 5-triphosphate.

Orthologs
  ribose 5-phosphate isomerase B (rpiB, K01808): E. coli rpiB
  ribose 5-phosphate isomerase A (rpiA, K01807): human 101060545, RPIA; budding yeast RKI1; Arabidopsis RSW10, RPI2, EMB3119, AT5G44520; E. coli rpiA

History
  EC 5.3.1.6 created 1961

References
  DICKENS F and WILLIAMSON DH. Pentose phosphate isomerase and epimerase from animal tissues. Biochem J 64:567-78 (1956) PMID:13373810
  HORECKER BL et al. The enzymatic conversion of 6-phosphogluconate to ribulose-5-phosphate and ribose-5-phosphate. J Biol Chem 193:383-96 (1951) PMID:14907726
  HURWITZ J et al. Spinach phosphoribulokinase. J Biol Chem 218:769-83 (1956) PMID:13295229
